Argininosuccinate lyase (gene ARGH, UniProt A7GXA8, HMDBP12538); also called ASAL, Arginosuccinase

Organism: Campylobacter curvus 525.92
EC: 4.3.2.1
Domains: Lyase_1 (PF00206), ASL_C2 (PF14698)

Reactions
reaction R01086 (experimental data)

Associated metabolites
Carbamoyl

Pathways
Alanine, aspartate and glutamate metabolism (map00250); Arginine biosynthesis (map00220); Biosynthesis of amino acids (map01230); Biosynthesis of secondary metabolites (map01110); L-arginine biosynthesis

Gene Ontology
Biological process: arginine biosynthetic process via ornithine
Cellular component: cytoplasm
Molecular function: argininosuccinate lyase activity